Organism: Frankia alni (strain DSM 45986 / CECT 9034 / ACN14a)

Sub-pathway: isopentenyl diphosphate from 1-deoxy-D-xylulose 5-phosphate
Step 4 of 6: 2-C-methyl-D-erythritol 2,4-cyclodiphosphate synthase, gene ispF (FRAAL6523), UniProt Q0RBN8, EC 4.6.1.12
  4-CDP-2-C-methyl-D-erythritol 2-phosphate = 2-C-methyl-D-erythritol 2,4-cyclic diphosphate + CMP [RHEA:23864]
  Cofactors: a divalent metal cation
  Function: Involved in the biosynthesis of isopentenyl diphosphate (IPP) and dimethylallyl diphosphate (DMAPP), two major building blocks of isoprenoid compounds. Catalyzes the conversion of 4-diphosphocytidyl-2-C-methyl-D-erythritol 2-phosphate (CDP-ME2P) to 2-C-methyl-D-erythritol 2,4-cyclodiphosphate (ME-CPP) with a corresponding release of cytidine 5-monophosphate (CMP).
  Evidence for the pathway: by sequence model
Step 5 of 6: 4-hydroxy-3-methylbut-2-en-1-yl diphosphate synthase (flavodoxin), gene ispG (FRAAL5772), UniProt Q0RDR2, EC 1.17.7.3
  (2E)-4-hydroxy-3-methylbut-2-enyl diphosphate + oxidized [flavodoxin] + H2O + 2 H(+) = 2-C-methyl-D-erythritol 2,4-cyclic diphosphate + reduced [flavodoxin] [RHEA:43604]
  Cofactors: [4Fe-4S] cluster
  Evidence for the pathway: by sequence model

Pathway: isopentenyl diphosphate biosynthesis via DXP pathway (isoprenoid biosynthesis) in Frankia alni (strain DSM 45986 / CECT 9034 / ACN14a).
